EC 4.1.1.9: malonyl-CoA decarboxylase (BRENDA) (part 4 of 7)
Reaction: malonyl-CoA = acetyl-CoA + CO2

Ki:
- 17.1 mM for acetyl-CoA (pH and temperature not specified in the publication); Homo sapiens [Ling 2016]
- 66.63 mM for malonyl-CoA (pH and temperature not specified in the publication); Homo sapiens [Ling 2016]

IC50:
- 0.0000004 mM for 4-cyclohexyl-1-[5-(1,1,1,3,3,3-hexafluoro-2-hydroxypropan-2-yl)-1,3-thiazol-2-yl]piperidine-4-carboxylic acid (pH and temperature not specified in the publication); Homo sapiens [Tang 2010]
- 0.0000005 mM for 3-[4-carbamoyl-1-[5-(1,1,1,3,3,3-hexafluoro-2-hydroxypropan-2-yl)-1,3-thiazol-2-yl]piperidin-4-yl]benzoic acid (pH and temperature not specified in the publication); Homo sapiens [Tang 2010]
- 0.0000006 mM for 4-(3-carboxyphenyl)-1-[5-(1,1,1,3,3,3-hexafluoro-2-hydroxypropan-2-yl)-1,3-thiazol-2-yl]piperidine-4-carboxylic acid (pH and temperature not specified in the publication); Homo sapiens [Tang 2010]
- 0.0000009 mM for 1-[5-(1,1,1,3,3,3-hexafluoro-2-hydroxypropan-2-yl)-1,3-thiazol-2-yl]-N-(methylsulfonyl)-4-phenylpiperidine-4-carboxamide (pH and temperature not specified in the publication); Homo sapiens [Tang 2010]
- 0.0000009 mM for 3-[1-[5-(1,1,1,3,3,3-hexafluoro-2-hydroxypropan-2-yl)-1,3-thiazol-2-yl]piperidin-4-yl]benzoic acid (pH and temperature not specified in the publication); Homo sapiens [Tang 2010]
- 0.0000011 mM for 1-[5-(1,1,1,3,3,3-hexafluoro-2-hydroxypropan-2-yl)-1,3-thiazol-2-yl]-4-phenylpiperidine-4-carboxylic acid (pH and temperature not specified in the publication); Homo sapiens [Tang 2010]
- 0.0000013 mM for 3-[4-[5-(1,1,1,3,3,3-hexafluoro-2-hydroxypropan-2-yl)-1,3-thiazol-2-yl]piperazin-1-yl]benzoic acid (pH and temperature not specified in the publication); Homo sapiens [Tang 2010]
- 0.0000014 mM for 4-(4-fluorophenyl)-1-[5-(1,1,1,3,3,3-hexafluoro-2-hydroxypropan-2-yl)-1,3-thiazol-2-yl]piperidine-4-carboxylic acid (pH and temperature not specified in the publication); Homo sapiens [Tang 2010]
- 0.0000016 mM for 1,1,1,3,3,3-hexafluoro-2-(2-[4-[3-(2H-tetrazol-2-yl)phenyl]piperazin-1-yl]-1,3-thiazol-5-yl)propan-2-ol (pH and temperature not specified in the publication); Homo sapiens [Tang 2010]
- 0.0000016 mM for 1,1,1,3,3,3-hexafluoro-2-[2-[4-(2-fluorophenyl)-4-(2H-tetrazol-2-yl)piperidin-1-yl]-1,3-thiazol-5-yl]propan-2-ol (pH and temperature not specified in the publication); Homo sapiens [Tang 2010]
- 0.0000017 mM for 2-[1-[5-(1,1,1,3,3,3-hexafluoro-2-hydroxypropan-2-yl)-1,3-thiazol-2-yl]piperidin-4-yl]benzoic acid (pH and temperature not specified in the publication); Homo sapiens [Tang 2010]
- 0.0000018 mM for 3-[1-[5-(1,1,1,3,3,3-hexafluoro-2-hydroxypropan-2-yl)-1,3-thiazol-2-yl]piperidin-4-yl]benzamide (pH and temperature not specified in the publication); Homo sapiens [Tang 2010]
- 0.0000022 mM for 3-[4-[5-(1,1,1,3,3,3-hexafluoro-2-hydroxypropan-2-yl)-1,3-thiazol-2-yl]piperazin-1-yl]benzamide (pH and temperature not specified in the publication); Homo sapiens [Tang 2010]
- 0.0000023 mM for 3-[4-[5-(1,1,1,3,3,3-hexafluoro-2-hydroxypropan-2-yl)-1,3-thiazol-2-yl]piperazin-1-yl]-N-methylbenzamide (pH and temperature not specified in the publication); Homo sapiens [Tang 2010]
- 0.0000027 mM for 2-[2-[4-(4-aminophenyl)piperazin-1-yl]-1,3-thiazol-5-yl]-1,1,1,3,3,3-hexafluoropropan-2-ol (pH and temperature not specified in the publication); Homo sapiens [Tang 2010]
- 0.0000031 mM for 3-[1-[5-(1,1,1,3,3,3-hexafluoro-2-hydroxypropan-2-yl)-1,3-thiazol-2-yl]piperidin-4-yl]-N-methylbenzamide (pH and temperature not specified in the publication); Homo sapiens [Tang 2010]
- 0.0000032 mM for 2-[2-[4-(3-aminophenyl)piperazin-1-yl]-1,3-thiazol-5-yl]-1,1,1,3,3,3-hexafluoropropan-2-ol (pH and temperature not specified in the publication); Homo sapiens [Tang 2010]
- 0.0000033 mM for 1-[5-(1,1,1,3,3,3-hexafluoro-2-hydroxypropan-2-yl)-1,3-thiazol-2-yl]-4-phenyl-N-(2,2,2-trifluoroethyl)piperidine-4-carboxamide (pH and temperature not specified in the publication); Homo sapiens [Tang 2010]
- 0.0000034 mM for 4-cyclopropyl-1-[5-(1,1,1,3,3,3-hexafluoro-2-hydroxypropan-2-yl)-1,3-thiazol-2-yl]piperidine-4-carboxylic acid (pH and temperature not specified in the publication); Homo sapiens [Tang 2010]
- 0.000004 mM for 4-[1-[5-(1,1,1,3,3,3-hexafluoro-2-hydroxypropan-2-yl)-1,3-thiazol-2-yl]piperidin-4-yl]benzoic acid (pH and temperature not specified in the publication); Homo sapiens [Tang 2010]
- 0.0000045 mM for 1-[5-(1,1,1,3,3,3-hexafluoro-2-hydroxypropan-2-yl)-1,3-thiazol-2-yl]-4-phenylpiperidin-4-ol (pH and temperature not specified in the publication); Homo sapiens [Tang 2010]
- 0.0000047 mM for 1-[5-(1,1,1,3,3,3-hexafluoro-2-hydroxypropan-2-yl)-1,3-thiazol-2-yl]-N-methyl-4-phenylpiperidine-4-carboxamide (pH and temperature not specified in the publication); Homo sapiens [Tang 2010]
- 0.0000049 mM for 1-[5-(1,1,1,3,3,3-hexafluoro-2-hydroxypropan-2-yl)-1,3-thiazol-2-yl]-4-phenylpiperidine-4-carboxamide (pH and temperature not specified in the publication); Homo sapiens [Tang 2010]
- 0.000005 mM for 1-ethyl-1-methylpropyl (3S)-3-[([5-[2,2,2-trifluoro-1-hydroxy-1-(trifluoromethyl)ethyl]-4,5-dihydroisoxazol-3-yl]carbonyl)amino]butanoate; Rattus norvegicus [Cheng 2006b]
- 0.000005 mM for tert-butyl (3S)-3-[(((5R)-5-[2,2,2-trifluoro-1-hydroxy-1-(trifluoromethyl)ethyl]-4,5-dihydroisoxazol-3-yl)carbonyl)amino]butanoate; Rattus norvegicus [Cheng 2006b]
- 0.0000051 mM for 2-[4-[5-(1,1,1,3,3,3-hexafluoro-2-hydroxypropan-2-yl)-1,3-thiazol-2-yl]piperazin-1-yl]benzoic acid (pH and temperature not specified in the publication); Homo sapiens [Tang 2010]
- 0.0000057 mM for 1,1,1,3,3,3-hexafluoro-2-(2-[[4-(trifluoromethyl)phenyl]sulfonyl]-1,3-thiazol-5-yl)propan-2-ol (pH and temperature not specified in the publication); Homo sapiens [Tang 2010]
- 0.000007 mM for 1-ethyl-1-methylpropyl N-([5-[2,2,2-trifluoro-1-hydroxy-1-(trifluoromethyl)ethyl]-4,5-dihydroisoxazol-3-yl]carbonyl)-beta-alaninate; Rattus norvegicus [Cheng 2006b]
- 0.000007 mM for tert-butyl (3S)-3-[((5-[2,2,2-trifluoro-1-hydroxy-1-(trifluoromethyl)ethyl]-4,5-dihydroisoxazol-3-yl)carbonyl)amino]butanoate; Rattus norvegicus [Cheng 2006b]
- 0.000008 mM for 5-(isobutyryl-[4-(2,2,2-trifluoro-1-hydroxy-1-trifluoromethylethyl)phenyl]amino)pentanoic acid; Rattus norvegicus [Patel 2007]
- 0.000008 mM for 5-(isobutyryl-[4-(2,2,2-trifluoro-1-hydroxy-1-trifluoromethylethyl)phenyl]amino)pentanoic acid (in 10 mM phosphate buffered saline, pH 7.4, 0.05% Tween-20, 25 mM K2HPO4-KH2PO4); Homo sapiens [Cheng 2006a]
- 0.000008 mM for N-[4-(1H-tetrazol-5-yl)butyl]-N-[4-(2,2,2-trifluoro-1-hydroxy-1-trifluoromethylethyl)phenyl]isobutyramide; Rattus norvegicus [Patel 2007]
- 0.000008 mM for N-[4-(1H-tetrazol-5-yl)butyl]-N-[4-(2,2,2-trifluoro-1-hydroxy-1-trifluoromethylethyl)phenyl]isobutyramide (in 10 mM phosphate buffered saline, pH 7.4, 0.05% Tween-20, 25 mM K2HPO4-KH2PO4); Homo sapiens [Cheng 2006a]
- 0.000008 mM for tert-butyl (3R)-3-[(((5R)-5-[2,2,2-trifluoro-1-hydroxy-1-(trifluoromethyl)ethyl]-4,5-dihydroisoxazol-3-yl)carbonyl)amino]butanoate; Rattus norvegicus [Cheng 2006b]
- 0.0000081 mM for 1,1,1,3,3,3-hexafluoro-2-[2-[4-(4-fluorophenyl)piperazin-1-yl]-1,3-thiazol-5-yl]propan-2-ol (pH and temperature not specified in the publication); Homo sapiens [Tang 2010]
- 0.0000087 mM for 1,1,1,3,3,3-hexafluoro-2-[2-[4-(3-fluorophenyl)piperazin-1-yl]-1,3-thiazol-5-yl]propan-2-ol (pH and temperature not specified in the publication); Homo sapiens [Tang 2010]
- 0.0000089 mM for 1,1,1,3,3,3-hexafluoro-2-[2-[4-(4-nitrophenyl)piperazin-1-yl]-1,3-thiazol-5-yl]propan-2-ol (pH and temperature not specified in the publication); Homo sapiens [Tang 2010]
- 0.000009 mM for tert-butyl (3S)-3-[([5-[2,2,2-trifluoro-1-hydroxy-1-(trifluoromethyl)ethyl]-4,5-dihydroisoxazol-3-yl]carbonyl)amino]butanoate (in 40 mM Tris, pH 8.0); Homo sapiens [Lo 2008]
- 0.00001 mM for tert-butyl (3R)-3-[((5-[2,2,2-trifluoro-1-hydroxy-1-(trifluoromethyl)ethyl]-4,5-dihydroisoxazol-3-yl)carbonyl)amino]butanoate; Rattus norvegicus [Cheng 2006b]
- 0.000011 mM for 1,1,1,3,3,3-hexafluoro-2-[2-[4-(3-fluorophenyl)piperidin-1-yl]-1,3-thiazol-5-yl]propan-2-ol (pH and temperature not specified in the publication); Homo sapiens [Tang 2010]
- 0.000011 mM for 1-[5-(1,1,1,3,3,3-hexafluoro-2-hydroxypropan-2-yl)-1,3-thiazol-2-yl]-4-phenylpiperidine-4-carbonitrile (pH and temperature not specified in the publication); Homo sapiens [Tang 2010]
- 0.000011 mM for 2-[2-[4-(3,4-difluorophenyl)piperazin-1-yl]-1,3-thiazol-5-yl]-1,1,1,3,3,3-hexafluoropropan-2-ol (pH and temperature not specified in the publication); Homo sapiens [Tang 2010]
- 0.000012 mM for 1,1,1,3,3,3-hexafluoro-2-[2-[4-(3-nitrophenyl)piperazin-1-yl]-1,3-thiazol-5-yl]propan-2-ol (pH and temperature not specified in the publication); Homo sapiens [Tang 2010]
- 0.000013 mM for 1,1,1,3,3,3-hexafluoro-2-[2-(4-phenylpiperidin-1-yl)-1,3-thiazol-5-yl]propan-2-ol (pH and temperature not specified in the publication); Homo sapiens [Tang 2010]
- 0.0000133 mM for 2-(4-[1-[3,4-bis(difluoromethoxy)phenyl]-2-(1-oxidopyridin-4-yl)ethyl]-3-methylphenyl)-1,1,1,3,3,3-hexafluoropropan-2-ol (pH and temperature not specified in the publication); Homo sapiens [Tang 2010]
- 0.0000133 mM for 4-(2-amino-1,3-thiazol-4-yl)-7-[[5-(1,1,1,3,3,3-hexafluoro-2-hydroxypropan-2-yl)-1,3-thiazol-2-yl]sulfanyl]-2H-chromen-2-ol (pH and temperature not specified in the publication); Homo sapiens [Tang 2010]
- 0.000014 mM for 3-[4-[5-(1,1,1,3,3,3-hexafluoro-2-hydroxypropan-2-yl)-1,3-thiazol-2-yl]piperidin-1-yl]benzamide (pH and temperature not specified in the publication); Homo sapiens [Tang 2010]
- 0.000014 mM for 5-((morpholine-4-carbonyl)-[4-(2,2,2-trifluoro-1-hydroxy-1-trifluoromethylethyl)phenyl]amino)pentanoic acid (in 10 mM phosphate buffered saline, pH 7.4, 0.05% Tween-20, 25 mM K2HPO4-KH2PO4); Homo sapiens [Cheng 2006a]
- 0.000015 mM for tert-butyl (3S)-5-methyl-3-[([5-[2,2,2-trifluoro-1-hydroxy-1-(trifluoromethyl)ethyl]-4,5-dihydroisoxazol-3-yl]carbonyl)amino]hexanoate; Rattus norvegicus [Cheng 2006b]
- 0.000016 mM for 3-[4-[5-(1,1,1,3,3,3-hexafluoro-2-hydroxypropan-2-yl)-1,3-thiazol-2-yl]piperazin-1-yl]benzonitrile (pH and temperature not specified in the publication); Homo sapiens [Tang 2010]
- 0.000017 mM for N-[3-[bis(1-methylethyl)amino]-3-oxopropyl]-5-[2,2,2-trifluoro-1-hydroxy-1-(trifluoromethyl)ethyl]-4,5-dihydroisoxazole-3-carboxamide; Rattus norvegicus [Cheng 2006b]
- 0.000019 mM for 1,1,1,3,3,3-hexafluoro-2-[2-[1-(4-fluorophenyl)piperidin-4-yl]-1,3-thiazol-5-yl]propan-2-ol (pH and temperature not specified in the publication); Homo sapiens [Tang 2010]
- 0.000019 mM for 4-[4-[5-(1,1,1,3,3,3-hexafluoro-2-hydroxypropan-2-yl)-1,3-thiazol-2-yl]piperazin-1-yl]benzoic acid (pH and temperature not specified in the publication); Homo sapiens [Tang 2010]
- 0.000019 mM for morpholine-4-carboxylic acid pentyl-[4-(2,2,2-trifluoro-1-hydroxy-1-trifluoromethylethyl)phenyl]amide; Rattus norvegicus [Patel 2007]
- 0.000019 mM for morpholine-4-carboxylic acid pentyl-[4-(2,2,2-trifluoro-1-hydroxy-1-trifluoromethylethyl)phenyl]amide (in 10 mM phosphate buffered saline, pH 7.4, 0.05% Tween-20, 25 mM K2HPO4-KH2PO4); Homo sapiens [Cheng 2006a]
- 0.00002 mM for 1,1,1,3,3,3-hexafluoro-2-[2-(4-phenylpiperazin-1-yl)-1,3-thiazol-5-yl]propan-2-ol (pH and temperature not specified in the publication); Homo sapiens [Tang 2010]
- 0.00002 mM for 5-(isobutyryl-[4-(2,2,2-trifluoro-1-hydroxy-1-trifluoromethylethyl)phenyl]amino)pentanoic acid methyl ester; Rattus norvegicus [Patel 2007]
- 0.00002 mM for N-(4-cyanobutyl)-N-[4-(2,2,2-trifluoro-1-hydroxy-1-trifluoromethylethyl)phenyl]isobutyramide (in 10 mM phosphate buffered saline, pH 7.4, 0.05% Tween-20, 25 mM K2HPO4-KH2PO4); Homo sapiens [Cheng 2006a]
- 0.00002 mM for N-(4-cyanophenyl)-2-methyl-N-(5-[2,2,2-trifluoro-1-hydroxy-1-(trifluoromethyl)ethyl]-1,3-thiazol-2-yl)propanamide; Rattus norvegicus [Patel 2007]
- 0.00002 mM for N-butyl-N-[4-(2,2,2-trifluoro-1-hydroxy-1-trifluoromethylethyl)phenyl]isobutyramide; Rattus norvegicus [Patel 2007]
- 0.00002 mM for N-butyl-N-[4-(2,2,2-trifluoro-1-hydroxy-1-trifluoromethylethyl)phenyl]isobutyramide (in 10 mM phosphate buffered saline, pH 7.4, 0.05% Tween-20, 25 mM K2HPO4-KH2PO4); Homo sapiens [Cheng 2006a]
- 0.000023 mM for tert-butyl 3-[((5-[2,2,2-trifluoro-1-hydroxy-1-(trifluoromethyl)ethyl]-4,5-dihydroisoxazol-3-yl)carbonyl)amino]butanoate; Rattus norvegicus [Cheng 2006b]
- 0.000024 mM for 1,1,1,3,3,3-hexafluoro-2-(2-[4-[3-(methylsulfonyl)phenyl]piperazin-1-yl]-1,3-thiazol-5-yl)propan-2-ol (pH and temperature not specified in the publication); Homo sapiens [Tang 2010]
- 0.000026 mM for 5-(isobutyryl-[4-(2,2,2-trifluoro-1-hydroxy-1-trifluoromethylethyl)phenyl]amino)pentanoic acid methyl ester; Rattus norvegicus [Patel 2007]
- 0.000026 mM for 5-(isobutyryl-[4-(2,2,2-trifluoro-1-hydroxy-1-trifluoromethylethyl)phenyl]amino)pentanoic acid methyl ester (in 10 mM phosphate buffered saline, pH 7.4, 0.05% Tween-20, 25 mM K2HPO4-KH2PO4); Homo sapiens [Cheng 2006a]
- 0.000028 mM for N-(3-tert-butoxypropyl)-5-[2,2,2-trifluoro-1-hydroxy-1-(trifluoromethyl)ethyl]-4,5-dihydroisoxazole-3-carboxamide; Rattus norvegicus [Cheng 2006b]
- 0.000028 mM for N-(6-methylheptyl)-5-[2,2,2-trifluoro-1-hydroxy-1-(trifluoromethyl)ethyl]-4,5-dihydroisoxazole-3-carboxamide; Rattus norvegicus [Cheng 2006b]
- 0.000028 mM for N-propyl-N-[4-(2,2,2-trifluoro-1-hydroxy-1-trifluoromethylethyl)phenyl]isobutyramide; Rattus norvegicus [Patel 2007]
- 0.000028 mM for N-propyl-N-[4-(2,2,2-trifluoro-1-hydroxy-1-trifluoromethylethyl)phenyl]isobutyramide (in 10 mM phosphate buffered saline, pH 7.4, 0.05% Tween-20, 25 mM K2HPO4-KH2PO4); Homo sapiens [Cheng 2006a]
- 0.00003 mM for morpholine-4-carboxylic acid butyl-[4-(2,2,2-trifluoro-1-hydroxy-1-trifluoromethylethyl)phenyl]amide; Rattus norvegicus [Patel 2007]
- 0.00003 mM for morpholine-4-carboxylic acid butyl-[4-(2,2,2-trifluoro-1-hydroxy-1-trifluoromethylethyl)phenyl]amide (in 10 mM phosphate buffered saline, pH 7.4, 0.05% Tween-20, 25 mM K2HPO4-KH2PO4); Homo sapiens [Cheng 2006a]
- 0.00003 mM for tert-butyl 5-methyl-3-[([5-[2,2,2-trifluoro-1-hydroxy-1-(trifluoromethyl)ethyl]-4,5-dihydroisoxazol-3-yl]carbonyl)amino]hexanoate; Rattus norvegicus [Cheng 2006b]
- 0.000031 mM for morpholine-4-carboxylic acid hexyl-[4-(2,2,2-trifluoro-1-hydroxy-1-trifluoromethylethyl)phenyl]amide; Rattus norvegicus [Patel 2007]
- 0.000031 mM for morpholine-4-carboxylic acid hexyl-[4-(2,2,2-trifluoro-1-hydroxy-1-trifluoromethylethyl)phenyl]amide (in 10 mM phosphate buffered saline, pH 7.4, 0.05% Tween-20, 25 mM K2HPO4-KH2PO4); Homo sapiens [Cheng 2006a]
- 0.000031 mM for tert-butyl 3-[([5-[2,2,2-trifluoro-1-hydroxy-1-(trifluoromethyl)ethyl]-4,5-dihydroisoxazol-3-yl]carbonyl)amino]propanoate; Rattus norvegicus [Cheng 2006b]
- 0.000034 mM for (isobutyryl-[4-(2,2,2-trifluoro-1-hydroxy-1-trifluoromethylethyl)phenyl]amino)acetic acid methyl ester (in 10 mM phosphate buffered saline, pH 7.4, 0.05% Tween-20, 25 mM K2HPO4-KH2PO4); Homo sapiens [Cheng 2006a]
- 0.000034 mM for morpholine-4-carboxylic acid propyl-[4-(2,2,2-trifluoro-1-hydroxy-1-trifluoromethylethyl)phenyl]amide; Rattus norvegicus [Patel 2007]
- 0.000034 mM for morpholine-4-carboxylic acid propyl-[4-(2,2,2-trifluoro-1-hydroxy-1-trifluoromethylethyl)phenyl]amide (in 10 mM phosphate buffered saline, pH 7.4, 0.05% Tween-20, 25 mM K2HPO4-KH2PO4); Homo sapiens [Cheng 2006a]
- 0.000036 mM for 1,1,1,3,3,3-hexafluoro-2-[2-[1-(3-fluorophenyl)piperidin-4-yl]-1,3-thiazol-5-yl]propan-2-ol (pH and temperature not specified in the publication); Homo sapiens [Tang 2010]
- 0.000037 mM for 1,1,1,3,3,3-hexafluoro-2-[2-(1-phenylpiperidin-4-yl)-1,3-thiazol-5-yl]propan-2-ol (pH and temperature not specified in the publication); Homo sapiens [Tang 2010]
- 0.000037 mM for 1,3-dimethyl-1-(2-methylpropyl)butyl 3-[([5-[2,2,2-trifluoro-1-hydroxy-1-(trifluoromethyl)ethyl]-4,5-dihydroisoxazol-3-yl]carbonyl)amino]butanoate; Rattus norvegicus [Cheng 2006b]
- 0.000037 mM for 4-cyano-N-ethyl-N-[4-(2,2,2-trifluoro-1-hydroxy-1-trifluoromethylethyl)phenyl]benzamide; Rattus norvegicus [Patel 2007]
- 0.000037 mM for 4-cyano-N-ethyl-N-[4-(2,2,2-trifluoro-1-hydroxy-1-trifluoromethylethyl)phenyl]benzamide (in 10 mM phosphate buffered saline, pH 7.4, 0.05% Tween-20, 25 mM K2HPO4-KH2PO4); Homo sapiens [Cheng 2006a]
- 0.000037 mM for ethyl 2-methyl-3-[2-(1-methylethyl)-1-[4-[2,2,2-trifluoro-1-hydroxy-1-(trifluoromethyl)ethyl]phenyl]-4,5-dihydro-1H-imidazol-5-yl]propanoate; Rattus norvegicus [Patel 2007]
- 0.00004 mM for morpholine-4-carboxylic acid (3-cyanopropyl)-[4-(2,2,2-trifluoro-1-hydroxy-1-trifluoromethylethyl)phenyl]amide; Rattus norvegicus [Patel 2007]
- 0.00004 mM for morpholine-4-carboxylic acid (3-cyanopropyl)-[4-(2,2,2-trifluoro-1-hydroxy-1-trifluoromethylethyl)phenyl]amide (in 10 mM phosphate buffered saline, pH 7.4, 0.05% Tween-20, 25 mM K2HPO4-KH2PO4); Homo sapiens [Cheng 2006a]
- 0.000041 mM for methyl 3-[2-(1-methylpropyl)-1-[4-[2,2,2-trifluoro-1-hydroxy-1-(trifluoromethyl)ethyl]phenyl]-4,5-dihydro-1H-imidazol-5-yl]propanoate; Rattus norvegicus [Patel 2007]
- 0.000041 mM for N-ethyl-N-[4-(2,2,2-trifluoro-1-hydroxy-1-trifluoromethylethyl)phenyl]isobutyramide; Rattus norvegicus [Patel 2007]
- 0.000041 mM for N-ethyl-N-[4-(2,2,2-trifluoro-1-hydroxy-1-trifluoromethylethyl)phenyl]isobutyramide (in 10 mM phosphate buffered saline, pH 7.4, 0.05% Tween-20, 25 mM K2HPO4-KH2PO4); Homo sapiens [Cheng 2006a]
- 0.000042 mM for 2-methyl-N-(pyridin-4-ylmethyl)-N-[5-[2,2,2-trifluoro-1-hydroxy-1-(trifluoromethyl)ethyl]-1,3-thiazol-2-yl]propanamide; Rattus norvegicus [Patel 2007]
- 0.000042 mM for 4-[4-[5-(1,1,1,3,3,3-hexafluoro-2-hydroxypropan-2-yl)-1,3-thiazol-2-yl]piperazin-1-yl]benzonitrile (pH and temperature not specified in the publication); Homo sapiens [Tang 2010]
- 0.000042 mM for 5-((morpholine-4-carbonyl)-[4-(2,2,2-trifluoro-1-hydroxy-1-trifluoromethylethyl)phenyl]amino)pentanoic acid methyl ester; Rattus norvegicus [Patel 2007]
- 0.000042 mM for 5-((morpholine-4-carbonyl)-[4-(2,2,2-trifluoro-1-hydroxy-1-trifluoromethylethyl)phenyl]amino)pentanoic acid methyl ester (in 10 mM phosphate buffered saline, pH 7.4, 0.05% Tween-20, 25 mM K2HPO4-KH2PO4); Homo sapiens [Cheng 2006a]
- 0.000043 mM for morpholine-4-carboxylic acid phenethyl-[4-(2,2,2-trifluoro-1-hydroxy-1-trifluoromethylethyl)phenyl]amide; Rattus norvegicus [Patel 2007]
- 0.000043 mM for morpholine-4-carboxylic acid phenethyl-[4-(2,2,2-trifluoro-1-hydroxy-1-trifluoromethylethyl)phenyl]amide (in 10 mM phosphate buffered saline, pH 7.4, 0.05% Tween-20, 25 mM K2HPO4-KH2PO4); Homo sapiens [Cheng 2006a]
- 0.000044 mM for (4E)-2-(1-methylethyl)-3-[4-[2,2,2-trifluoro-1-hydroxy-1-(trifluoromethyl)ethyl]phenyl]-3,5-dihydro-4H-imidazol-4-one O-tert-butyloxime; Rattus norvegicus [Patel 2007]
- 0.000044 mM for 1,1,1,3,3,3-hexafluoro-2-(2-[4-[4-(methylsulfonyl)phenyl]piperazin-1-yl]-1,3-thiazol-5-yl)propan-2-ol (pH and temperature not specified in the publication); Homo sapiens [Tang 2010]
- 0.000045 mM for tert-butyl (3R)-5-methyl-3-[([5-[2,2,2-trifluoro-1-hydroxy-1-(trifluoromethyl)ethyl]-4,5-dihydroisoxazol-3-yl]carbonyl)amino]hexanoate; Rattus norvegicus [Cheng 2006b]
- 0.000046 mM for 1,1,1,3,3,3-hexafluoro-2-[2-[4-(3-methoxyphenyl)piperazin-1-yl]-1,3-thiazol-5-yl]propan-2-ol (pH and temperature not specified in the publication); Homo sapiens [Tang 2010]
- 0.000054 mM for methyl 4-[(2-methylpropanoyl)[5-[2,2,2-trifluoro-1-hydroxy-1-(trifluoromethyl)ethyl]-1,3-thiazol-2-yl]amino]benzoate; Rattus norvegicus [Patel 2007]
- 0.000059 mM for 1,1,1,3,3,3-hexafluoro-2-[2-[4-(4-methylphenyl)piperazin-1-yl]-1,3-thiazol-5-yl]propan-2-ol (pH and temperature not specified in the publication); Homo sapiens [Tang 2010]
- 0.000059 mM for 1-ethyl-3,3-dimethyl-1-[4-(2,2,2-trifluoro-1-hydroxy-1-trifluoromethylethyl)phenyl]urea (in 10 mM phosphate buffered saline, pH 7.4, 0.05% Tween-20, 25 mM K2HPO4-KH2PO4); Homo sapiens [Cheng 2006a]
- 0.000059 mM for 1-ethyl-3-methyl-1-(4-[2,2,2-trifluoro-1-hydroxy-1-(trifluoromethyl)ethyl]phenyl)urea; Rattus norvegicus [Patel 2007]
- 0.000059 mM for 2-methyl-1-[2-(1-methylpropyl)-1-[4-[2,2,2-trifluoro-1-hydroxy-1-(trifluoromethyl)ethyl]phenyl]-1H-imidazol-5-yl]propan-1-ol; Rattus norvegicus [Patel 2007]
- 0.00006 mM for 1,3-diethyl-3-(4-hydroxybutyl)-1-[4-(2,2,2-trifluoro-1-hydroxy-1-trifluoromethylethyl)phenyl]urea (in 10 mM phosphate buffered saline, pH 7.4, 0.05% Tween-20, 25 mM K2HPO4-KH2PO4); Homo sapiens [Cheng 2006a]
- 0.00006 mM for 1-ethyl-3-(4-hydroxybutyl)-1-(4-[2,2,2-trifluoro-1-hydroxy-1-(trifluoromethyl)ethyl]phenyl)urea; Rattus norvegicus [Patel 2007]
- 0.00006 mM for N-heptyl-5-[2,2,2-trifluoro-1-hydroxy-1-(trifluoromethyl)ethyl]-4,5-dihydroisoxazole-3-carboxamide; Rattus norvegicus [Cheng 2006b]
- 0.000065 mM for methyl 3-[2-(1-methylethyl)-1-[4-[2,2,2-trifluoro-1-hydroxy-1-(trifluoromethyl)ethyl]phenyl]-4,5-dihydro-1H-imidazol-5-yl]propanoate; Rattus norvegicus [Patel 2007]
- 0.000068 mM for N-(2-methylcyclopropyl)-N-propyl-4-(trifluoroacetyl)benzamide; Rattus norvegicus [Wallace 2007]
- 0.00007 mM for N,N-diisobutyl-4-(2,2,2-trifluoro-1-hydroxy-1-trifluoromethylethyl)benzamide; Rattus norvegicus [Patel 2007]
- 0.00007 mM for N,N-diisobutyl-4-(2,2,2-trifluoro-1-hydroxy-1-trifluoromethylethyl)benzamide (in 10 mM phosphate buffered saline, pH 7.4, 0.05% Tween-20, 25 mM K2HPO4-KH2PO4); Homo sapiens [Cheng 2006a]
- 0.000073 mM for morpholine-4-carboxylic acid heptyl-[4-(2,2,2-trifluoro-1-hydroxy-1-trifluoromethylethyl)phenyl]amide; Rattus norvegicus [Patel 2007]
- 0.000073 mM for morpholine-4-carboxylic acid heptyl-[4-(2,2,2-trifluoro-1-hydroxy-1-trifluoromethylethyl)phenyl]amide (in 10 mM phosphate buffered saline, pH 7.4, 0.05% Tween-20, 25 mM K2HPO4-KH2PO4); Homo sapiens [Cheng 2006a]
- 0.000073 mM for N,N-bis(2-methylpropyl)-4-(trifluoroacetyl)benzamide; Rattus norvegicus [Wallace 2007]
- 0.000074 mM for 2-[2-(1-methylpropyl)-5-propyl-1-[4-[2,2,2-trifluoro-1-hydroxy-1-(trifluoromethyl)ethyl]phenyl]-4,5-dihydro-1H-imidazol-5-yl]ethenone; Rattus norvegicus [Patel 2007]
- 0.000074 mM for morpholine-4-carboxylic acid ethyl-[4-(2,2,2-trifluoro-1-hydroxy-1-trifluoromethylethyl)phenyl]amide; Rattus norvegicus [Patel 2007]
- 0.000074 mM for morpholine-4-carboxylic acid ethyl-[4-(2,2,2-trifluoro-1-hydroxy-1-trifluoromethylethyl)phenyl]amide (in 10 mM phosphate buffered saline, pH 7.4, 0.05% Tween-20, 25 mM K2HPO4-KH2PO4); Homo sapiens [Cheng 2006a]
- 0.000075 mM for 4-((morpholine-4-carbonyl)-[4-(2,2,2-trifluoro-1-hydroxy-1-trifluoromethylethyl)phenyl]amino)butyric acid methyl ester; Rattus norvegicus [Patel 2007]
- 0.000075 mM for 4-((morpholine-4-carbonyl)-[4-(2,2,2-trifluoro-1-hydroxy-1-trifluoromethylethyl)phenyl]amino)butyric acid methyl ester (in 10 mM phosphate buffered saline, pH 7.4, 0.05% Tween-20, 25 mM K2HPO4-KH2PO4); Homo sapiens [Cheng 2006a]
- 0.000076 mM for 1,1,1,3,3,3-hexafluoro-2-[2-[4-(4-methoxyphenyl)piperazin-1-yl]-1,3-thiazol-5-yl]propan-2-ol (pH and temperature not specified in the publication); Homo sapiens [Tang 2010]
- 0.000079 mM for 2-[2-[4-(3-chlorophenyl)piperazin-1-yl]-1,3-thiazol-5-yl]-1,1,1,3,3,3-hexafluoropropan-2-ol (pH and temperature not specified in the publication); Homo sapiens [Tang 2010]
- 0.000079 mM for N-butyl-3-phenyl-N-[4-(2,2,2-trifluoro-1-hydroxy-1-trifluoromethylethyl)phenyl]propionamide (in 10 mM phosphate buffered saline, pH 7.4, 0.05% Tween-20, 25 mM K2HPO4-KH2PO4); Homo sapiens [Cheng 2006a]
- 0.00008 mM for ((morpholine-4-carbonyl)-[4-(2,2,2-trifluoro-1-hydroxy-1-trifluoromethylethyl)phenyl]amino)acetic acid methyl ester (in 10 mM phosphate buffered saline, pH 7.4, 0.05% Tween-20, 25 mM K2HPO4-KH2PO4); Homo sapiens [Cheng 2006a]
- 0.00008 mM for 3-nitrophenyl 3-[(2-methylpropyl)(phenylcarbonyl)amino]propaneperoxoyl-4-(trifluoroacetyl)benzamide; Rattus norvegicus [Wallace 2007]
- 0.000088 mM for methyl (2E)-3-[2-(1-methylpropyl)-1-[4-[2,2,2-trifluoro-1-hydroxy-1-(trifluoromethyl)ethyl]phenyl]-4,5-dihydro-1H-imidazol-5-yl]prop-2-enoate; Rattus norvegicus [Patel 2007]
- 0.00009 mM for 1,3-dimethyl-1-(2-methylpropyl)butyl N-([5-[2,2,2-trifluoro-1-hydroxy-1-(trifluoromethyl)ethyl]-4,5-dihydroisoxazol-3-yl]carbonyl)-beta-alaninate; Rattus norvegicus [Cheng 2006b]
- 0.000092 mM for 1,1,1,3,3,3-hexafluoro-2-[2-[(4-methylphenyl)sulfanyl]-1,3-thiazol-5-yl]propan-2-ol (pH and temperature not specified in the publication); Homo sapiens [Tang 2010]
- 0.000095 mM for N-ethyl-N-[4-(2,2,2-trifluoro-1-hydroxy-1-trifluoromethylethyl)phenyl]isonicotinamide; Rattus norvegicus [Patel 2007]
- 0.000095 mM for N-ethyl-N-[4-(2,2,2-trifluoro-1-hydroxy-1-trifluoromethylethyl)phenyl]isonicotinamide (in 10 mM phosphate buffered saline, pH 7.4, 0.05% Tween-20, 25 mM K2HPO4-KH2PO4); Homo sapiens [Cheng 2006a]
- 0.000099 mM for 3-((morpholine-4-carbonyl)-[4-(2,2,2-trifluoro-1-hydroxy-1-trifluoromethylethyl)phenyl]amino)propionic acid methyl ester; Rattus norvegicus [Patel 2007]
- 0.000099 mM for 3-((morpholine-4-carbonyl)-[4-(2,2,2-trifluoro-1-hydroxy-1-trifluoromethylethyl)phenyl]amino)propionic acid methyl ester (in 10 mM phosphate buffered saline, pH 7.4, 0.05% Tween-20, 25 mM K2HPO4-KH2PO4); Homo sapiens [Cheng 2006a]
- 0.0001 mM for 2-[5-(furan-3-yl)-3-(4-hydroxy-3,5-dimethoxyphenyl)-4,5-dihydro-1H-pyrazol-1-yl]-1,3-thiazol-4(5H)-one (at pH 8.0 and 30°C); Homo sapiens [Jagdale 2017]
- 0.000105 mM for ((3-phenylpropionyl)-[4-(2,2,2-trifluoro-1-hydroxy-1-trifluoromethylethyl)phenyl]amino)acetic acid methyl ester (in 10 mM phosphate buffered saline, pH 7.4, 0.05% Tween-20, 25 mM K2HPO4-KH2PO4); Homo sapiens [Cheng 2006a]
- 0.000106 mM for N-(2-hydroxyethyl)-N-[4-(2,2,2-trifluoro-1-hydroxy-1-trifluoromethylethyl)phenyl]isobutyramide (in 10 mM phosphate buffered saline, pH 7.4, 0.05% Tween-20, 25 mM K2HPO4-KH2PO4); Homo sapiens [Cheng 2006a]
- 0.000107 mM for 5-[[2-(1-methylethyl)-1-[4-[2,2,2-trifluoro-1-hydroxy-1-(trifluoromethyl)ethyl]phenyl]-1H-imidazol-5-yl]methoxy]pentanenitrile; Rattus norvegicus [Patel 2007]
- 0.00011 mM for 1,1,1,3,3,3-hexafluoro-2-(2-[4-[4-(trifluoromethyl)phenyl]piperazin-1-yl]-1,3-thiazol-5-yl)propan-2-ol (pH and temperature not specified in the publication); Homo sapiens [Tang 2010]
- 0.000111 mM for N-butyl-N-(5-[2,2,2-trifluoro-1-hydroxy-1-(trifluoromethyl)ethyl]-1,3-thiazol-2-yl)pyridine-4-carboxamide; Rattus norvegicus [Patel 2007]
- 0.000113 mM for tert-butyl N-([5-[2,2,2-trifluoro-1-hydroxy-1-(trifluoromethyl)ethyl]-4,5-dihydroisoxazol-3-yl]carbonyl)leucinate; Rattus norvegicus [Cheng 2006b]
- 0.000114 mM for 1,1,1,3,3,3-hexafluoro-2-(4-[5-(hydroxymethyl)-2-pyridin-4-yl-1H-imidazol-1-yl]phenyl)propan-2-ol; Rattus norvegicus [Patel 2007]
- 0.000115 mM for N-(1-methylhexyl)-4-(trifluoroacetyl)benzamide; Rattus norvegicus [Wallace 2007]
- 0.000116 mM for 1,1,1,3,3,3-hexafluoro-2-[4-[2-(1-methylethyl)-5-[[4-(1H-tetrazol-5-yl)butoxy]methyl]-1H-imidazol-1-yl]phenyl]propan-2-ol; Rattus norvegicus [Patel 2007]
- 0.000117 mM for N-(cyclopropylmethyl)-6-[2,2,2-trifluoro-1-hydroxy-1-(trifluoromethyl)ethyl]pyridine-3-carboxamide; Rattus norvegicus [Patel 2007]
- 0.000118 mM for (4E)-2-(1-methylethyl)-3-(4-[2,2,2-trifluoro-1-hydroxy-1-(trifluoromethyl)ethyl]phenyl)-3,5-dihydro-4H-imidazol-4-one O-ethyloxime; Rattus norvegicus [Patel 2007]
- 0.000136 mM for tert-butyl (3S)-3-[(((5S)-5-[2,2,2-trifluoro-1-hydroxy-1-(trifluoromethyl)ethyl]-4,5-dihydroisoxazol-3-yl)carbonyl)amino]butanoate; Rattus norvegicus [Cheng 2006b]
- 0.000137 mM for N-(1-methylethyl)-N-(2-methylpropyl)-5-[2,2,2-trifluoro-1-hydroxy-1-(trifluoromethyl)ethyl]-4,5-dihydroisoxazole-3-carboxamide; Rattus norvegicus [Cheng 2006b]
- 0.00014 mM for (2E)-3-[2-(1-methylethyl)-1-(4-[2,2,2-trifluoro-1-hydroxy-1-(trifluoromethyl)ethyl]phenyl)-4,5-dihydro-1H-imidazol-5-yl]prop-2-enenitrile; Rattus norvegicus [Patel 2007]
- 0.000149 mM for 1,1,1,3,3,3-hexafluoro-2-(4-[5-(1-hydroxyethyl)-2-(1-methylpropyl)-1H-imidazol-1-yl]phenyl)propan-2-ol; Rattus norvegicus [Patel 2007]
- 0.00015 mM for N-cyclohexyl-3-phenyl-N-[4-(2,2,2-trifluoro-1-hydroxy-1-trifluoromethylethyl)phenyl]propionamide; Rattus norvegicus [Patel 2007]
- 0.00015 mM for N-cyclohexyl-3-phenyl-N-[4-(2,2,2-trifluoro-1-hydroxy-1-trifluoromethylethyl)phenyl]propionamide (in 10 mM phosphate buffered saline, pH 7.4, 0.05% Tween-20, 25 mM K2HPO4-KH2PO4); Homo sapiens [Cheng 2006a]
- 0.000152 mM for (4E)-2-(1-methylethyl)-3-(4-[2,2,2-trifluoro-1-hydroxy-1-(trifluoromethyl)ethyl]phenyl)-3,5-dihydro-4H-imidazol-4-one oxime; Rattus norvegicus [Patel 2007]
- 0.000153 mM for N,N-dipropyl-4-(trifluoroacetyl)benzamide; Rattus norvegicus [Patel 2007, Wallace 2007]
- 0.000155 mM for 1,1,1,3,3,3-hexafluoro-2-[4-[2-(1-methylethyl)-5-([[5-(1H-tetrazol-5-yl)pentyl]oxy]methyl)-1H-imidazol-1-yl]phenyl]propan-2-ol; Rattus norvegicus [Patel 2007]
- 0.000155 mM for N-(2-cyanoethyl)-N-phenoxy-4-(trifluoroacetyl)benzamide; Rattus norvegicus [Patel 2007, Wallace 2007]
- 0.000163 mM for 3-[2-(1-methylpropyl)-1-[4-[2,2,2-trifluoro-1-hydroxy-1-(trifluoromethyl)ethyl]phenyl]-4,5-dihydro-1H-imidazol-5-yl]propanoic acid; Rattus norvegicus [Patel 2007]
- 0.000166 mM for morpholine-4-carboxylic acid (2-hydroxyethyl)-[4-(2,2,2-trifluoro-1-hydroxy-1-trifluoromethylethyl)phenyl]amide; Rattus norvegicus [Patel 2007]
- 0.000166 mM for morpholine-4-carboxylic acid (2-hydroxyethyl)-[4-(2,2,2-trifluoro-1-hydroxy-1-trifluoromethylethyl)phenyl]amide (in 10 mM phosphate buffered saline, pH 7.4, 0.05% Tween-20, 25 mM K2HPO4-KH2PO4); Homo sapiens [Cheng 2006a]
- 0.000168 mM for 6-[[2-(1-methylethyl)-1-[4-[2,2,2-trifluoro-1-hydroxy-1-(trifluoromethyl)ethyl]phenyl]-1H-imidazol-5-yl]methoxy]hexanenitrile; Rattus norvegicus [Patel 2007]
- 0.000168 mM for tert-butyl (3R)-3-[(((5S)-5-[2,2,2-trifluoro-1-hydroxy-1-(trifluoromethyl)ethyl]-4,5-dihydroisoxazol-3-yl)carbonyl)amino]butanoate; Rattus norvegicus [Cheng 2006b]
- 0.000175 mM for N-ethyl-3-phenyl-N-[4-(2,2,2-trifluoro-1-hydroxy-1-trifluoromethylethyl)phenyl]propionamide (in 10 mM phosphate buffered saline, pH 7.4, 0.05% Tween-20, 25 mM K2HPO4-KH2PO4); Homo sapiens [Cheng 2006a]
- 0.000177 mM for N-butyl-N-(5-[2,2,2-trifluoro-1-hydroxy-1-(trifluoromethyl)ethyl]-1,3-thiazol-2-yl)acetamide; Rattus norvegicus [Patel 2007]
- 0.000178 mM for N-methyl-N-[4-(2,2,2-trifluoro-1-hydroxy-1-trifluoromethylethyl)phenyl]isobutyramide; Rattus norvegicus [Patel 2007]
- 0.000178 mM for N-methyl-N-[4-(2,2,2-trifluoro-1-hydroxy-1-trifluoromethylethyl)phenyl]isobutyramide (in 10 mM phosphate buffered saline, pH 7.4, 0.05% Tween-20, 25 mM K2HPO4-KH2PO4); Homo sapiens [Cheng 2006a]
- 0.000191 mM for ethyl 2-pyridin-4-yl-1-(4-[2,2,2-trifluoro-1-hydroxy-1-(trifluoromethyl)ethyl]phenyl)-4,5-dihydro-1H-imidazole-4-carboxylate; Rattus norvegicus [Patel 2007]
- 0.000199 mM for N-isopropyl-3-phenyl-N-[4-(2,2,2-trifluoro-1-hydroxy-1-trifluoromethylethyl)phenyl]propionamide (in 10 mM phosphate buffered saline, pH 7.4, 0.05% Tween-20, 25 mM K2HPO4-KH2PO4); Homo sapiens [Cheng 2006a]
- 0.0002 mM for 2-ethyl-N-[3-(1-methylethyl)-4-[4-[2,2,2-trifluoro-1-hydroxy-1-(trifluoromethyl)ethyl]phenyl]isoxazol-5-yl]hexanamide; Rattus norvegicus [Patel 2007]
- 0.000209 mM for 1,1,1,3,3,3-hexafluoro-2-(4-[(5E)-2-(1-methylethyl)-5-[(phenylperoxy)imino]-4,5-dihydro-1H-imidazol-1-yl]phenyl)propan-2-ol; Rattus norvegicus [Patel 2007]
- 0.000214 mM for N-(2-cyanoethyl)-N-ethyl-4-(trifluoroacetyl)benzamide; Rattus norvegicus [Patel 2007, Wallace 2007]
- 0.000225 mM for 2-methyl-3-[2-(1-methylethyl)-1-[4-[2,2,2-trifluoro-1-hydroxy-1-(trifluoromethyl)ethyl]phenyl]-4,5-dihydro-1H-imidazol-5-yl]propanoic acid; Rattus norvegicus [Patel 2007]
- 0.000239 mM for 3-[2-(1-methylethyl)-1-(4-[2,2,2-trifluoro-1-hydroxy-1-(trifluoromethyl)ethyl]phenyl)-4,5-dihydro-1H-imidazol-5-yl]propanoic acid; Rattus norvegicus [Patel 2007]
- 0.00024 mM for 1,1,1,3,3,3-hexafluoro-2-(2-[4-[3-(trifluoromethyl)phenyl]piperazin-1-yl]-1,3-thiazol-5-yl)propan-2-ol (pH and temperature not specified in the publication); Homo sapiens [Tang 2010]
- 0.000242 mM for N-(1,3-dimethylbutyl)-4-(trifluoroacetyl)benzamide; Rattus norvegicus [Patel 2007, Wallace 2007]
- 0.000247 mM for 3-((morpholine-4-carbonyl)-[4-(2,2,2-trifluoro-1-hydroxy-1-trifluoromethylethyl)phenyl]amino)propionic acid; Rattus norvegicus [Patel 2007]
- 0.000247 mM for 3-((morpholine-4-carbonyl)-[4-(2,2,2-trifluoro-1-hydroxy-1-trifluoromethylethyl)phenyl]amino)propionic acid (in 10 mM phosphate buffered saline, pH 7.4, 0.05% Tween-20, 25 mM K2HPO4-KH2PO4); Homo sapiens [Cheng 2006a]
- 0.00025 mM for N-(1-methylethyl)-3-pyridin-4-yl-4-(4-[2,2,2-trifluoro-1-hydroxy-1-(trifluoromethyl)ethyl]phenyl)isoxazole-5-carboxamide; Rattus norvegicus [Patel 2007]
- 0.00026 mM for 1-[5-(3,4-dibromophenyl)-3-(4-hydroxyphenyl)-4,5-dihydro-1H-pyrazol-1-yl]ethanone (at pH 8.0 and 30°C); Homo sapiens [Jagdale 2017]
- 0.000269 mM for morpholine-4-carboxylic acid octyl-[4-(2,2,2-trifluoro-1-hydroxy-1-trifluoromethylethyl)phenyl]amide (in 10 mM phosphate buffered saline, pH 7.4, 0.05% Tween-20, 25 mM K2HPO4-KH2PO4); Homo sapiens [Cheng 2006a]
- 0.00027 mM for 2-[5-(3,4-difluorophenyl)-3-(4-hydroxyphenyl)-4,5-dihydro-1H-pyrazol-1-yl]-1,3-thiazol-4(5H)-one (at pH 8.0 and 30°C); Homo sapiens [Jagdale 2017]
- 0.000274 mM for 1,1,1,3,3,3-hexafluoro-2-(4-[5-(hydroxymethyl)-2-(1-methylethyl)-1H-imidazol-1-yl]phenyl)propan-2-ol; Rattus norvegicus [Patel 2007]
- 0.00029 mM for (2E)-3-(5-methyl-4-(4-[2,2,2-trifluoro-1-hydroxy-1-(trifluoromethyl)ethyl]phenyl)isoxazol-3-yl)prop-2-enenitrile; Rattus norvegicus [Patel 2007]
- 0.00029 mM for N-(2-cyanoethyl)-N-ethyl-4-(2,2,2-trifluoro-1-hydroxy-1-trifluoromethylethyl)benzamide; Rattus norvegicus [Patel 2007]
- 0.00029 mM for N-(2-cyanoethyl)-N-ethyl-4-(2,2,2-trifluoro-1-hydroxy-1-trifluoromethylethyl)benzamide (in 10 mM phosphate buffered saline, pH 7.4, 0.05% Tween-20, 25 mM K2HPO4-KH2PO4); Homo sapiens [Cheng 2006a]
- 0.000303 mM for 2-(4-[5-[(butylamino)methyl]-2-(1-methylpropyl)-1H-imidazol-1-yl]phenyl)-1,1,1,3,3,3-hexafluoropropan-2-ol; Rattus norvegicus [Patel 2007]
- 0.000304 mM for N-(2-methylcyclohexyl)-4-(trifluoroacetyl)benzamide; Rattus norvegicus [Wallace 2007]
- 0.000304 mM for N-(cyclohexylmethyl)-4-(trifluoroacetyl)benzamide; Rattus norvegicus [Patel 2007]
- 0.000318 mM for ethyl 2-(1-methylpropyl)-1-[4-[2,2,2-trifluoro-1-hydroxy-1-(trifluoromethyl)ethyl]phenyl]-4,5-dihydro-1H-imidazole-4-carboxylate; Rattus norvegicus [Patel 2007]
- 0.00032 mM for 1,1,1,3,3,3-hexafluoro-2-(2-[4-[3-(trifluoromethyl)phenyl]piperazin-1-yl]-1,3-thiazol-5-yl)propan-2-ol (pH and temperature not specified in the publication); Homo sapiens [Tang 2010]
- 0.000321 mM for morpholine-4-carboxylic acid methyl-[4-(2,2,2-trifluoro-1-hydroxy-1-trifluoromethylethyl)phenyl]amide; Rattus norvegicus [Patel 2007]
- 0.000321 mM for morpholine-4-carboxylic acid methyl-[4-(2,2,2-trifluoro-1-hydroxy-1-trifluoromethylethyl)phenyl]amide (in 10 mM phosphate buffered saline, pH 7.4, 0.05% Tween-20, 25 mM K2HPO4-KH2PO4); Homo sapiens [Cheng 2006a]
- 0.00034 mM for 1,1,1,3,3,3-hexafluoro-2-[4-[5-[[(2-methoxyethyl)amino]methyl]-2-(1-methylpropyl)-1H-imidazol-1-yl]phenyl]propan-2-ol; Rattus norvegicus [Patel 2007]
- 0.00034 mM for 3-(1-methylethyl)-N-pyridin-4-yl-4(4-[2,2,2-trifluoro-1-hydroxy-1-(trifluoromethyl)ethyl]phenyl)isoxazole-5-carboxamide; Rattus norvegicus [Patel 2007]
- 0.00035 mM for (4E)-2-(1-methylethyl)-3-[4-[2,2,2-trifluoro-1-hydroxy-1-(trifluoromethyl)ethyl]phenyl]-3,5-dihydro-4H-imidazol-4-one O-(2-methylpropyl)oxime; Rattus norvegicus [Patel 2007]
- 0.000376 mM for ((3-phenylpropionyl)-[4-(2,2,2-trifluoro-1-hydroxy-1-trifluoromethylethyl)phenyl]amino)acetic acid (in 10 mM phosphate buffered saline, pH 7.4, 0.05% Tween-20, 25 mM K2HPO4-KH2PO4); Homo sapiens [Cheng 2006a]
- 0.00039 mM for 5-methyl-N-pyridin-4-yl-4-(4-[2,2,2-trifluoro-1-hydroxy-1-(trifluoromethyl)ethyl]phenyl)isoxazole-3-carboxamide; Rattus norvegicus [Patel 2007]

References:
[Patel 2007] Patel, M.R.; Talele, T.T. 3D-QSAR studies on malonyl coenzyme A decarboxylase inhibitors (2007), Bioorg. Med. Chem., 15, 4470-4481.
[Wallace 2007] Wallace, D.M.; Haramura, M.; Cheng, J.F.; Arrhenius, T.; Nadzan, A.M. Novel trifluoroacetophenone derivatives as malonyl-CoA decarboxylase inhibitors (2007), Bioorg. Med. Chem. Lett., 17, 1127-1130.
[Cheng 2006a] Cheng, J.F.; Chen, M.; Wallace, D.; Tith, S.; Haramura, M.; Liu, B.; Mak, C.C.; Arrhenius, T.; Reily, S.; Brown, S.; Thorn, V.; Harmon, C.; Barr, R.; Dyck, J.R.; Lopaschuk, G.D.; Nadzan, A.M. Synthesis and structure-activity relationship of small-molecule malonyl coenzyme A decarboxylase inhibitors (2006), J. Med. Chem., 49, 1517-1525.
[Cheng 2006b] Cheng, J.F.; Huang, Y.; Penuliar, R.; Nishimoto, M.; Liu, L.; Arrhenius, T.; Yang, G.; Oleary, E.; Barbosa, M.; Barr, R.; Dyck, J.R.; Lopaschuk, G.D.; Nadzan, A.M. Discovery of potent and orally available malonyl-CoA decarboxylase inhibitors as cardioprotective agents (2006), J. Med. Chem., 49, 4055-4058.
[Lo 2008] Lo, M.C.; Wang, M.; Kim, K.W.; Busby, J.; Yamane, H.; Zondlo, J.; Yuan, C.; Young, S.W.; Xiao, S.H. A highly sensitive high-throughput luminescence assay for malonyl-CoA decarboxylase (2008), Anal. Biochem., 376, 122-130.
[Tang 2010] Tang, H.; Yan, Y.; Feng, Z.; de Jesus, R.K.; Yang, L.; Levorse, D.A.; Owens, K.A.; Akiyama, T.E.; Bergeron, R.; Castriota, G.A.; Doebber, T.W.; Ellsworth, K.P.; Lassman, M.E.; Li, C.; Wu, M.S.; Zhang, B.B.; Chapman, K.T.; Mills, S.G.; Berger, J.P.; Pasternak, A. Design and synthesis of a new class of malonyl-CoA decarboxylase inhibitors with anti-obesity and anti-diabetic activities (2010), Bioorg. Med. Chem. Lett., 20, 6088-6092.
[Jagdale 2017] Jagdale, D.; Ramaa, C. Design, synthesis and in vitro evaluation of some small molecules malonyl CoA decarboxylase inhibitors containing pyrazoline scaffold and study of their binding interactions with malonyl CoA decarboxylase via preliminary docking simulation (2017), Med. Chem. Res., 26, 2127-2140 .
[Ling 2016] Ling, B.; Liu, Y.; Li, X.; Wang, Z.; Bi, S. Identification of the active site of human mitochondrial malonyl-coenzyme A decarboxylase A combined computational study (2016), Proteins, 84, 792-802 .